Fur regulon
Nitrosomonas europaea ATCC 19718, CollecTF

Regulator gene: Q820Q2

Repressed targets (1):
- NE0616: site TAATAATACGTATCTTTAT at NC_004757.1:668832-668850, Consensus search, FURTA, PMID 21338516
